# Lactosamines
KEGG glycan G13078
Also called: CD75; (Gal)1 (GlcNAc)1 (R)1

Properties
- Mass: 365.3 (R)
- Composition: (Gal)1 (GlcNAc)1 (R)1

Classification
- CD molecules > Carbohydrates

Comment
- -R: linked to protein or ceramide with N- or O-likage
